3-Hydroxy-2-naphthoate (cpd14931) in ModelSEED biochemistry

formula C11H7O3, charge -1, mass 187.0; SMILES O=C([O-])c1cc2ccccc2cc1O; InChIKey ALKYHXVLJMQRLQ-UHFFFAOYSA-M

KEGG C16212

Formed in:
- 2 H2O + 4-(3-Hydroxy-2-naphthyl)-2-oxobut-3-enoic acid => Pyruvate + 3 H+ + 3-Hydroxy-2-naphthoate (rxn07506)
- 2,3-Dihydroxynaphthalene => 3-Hydroxy-2-naphthoate (rxn07510)
Consumed in:
- O2 + 3-Hydroxy-2-naphthoate => H+ + 3-[6-(Carboxymethylene)cyclohexa-2,4-dien-1-ylidene]-2-oxopropanate (rxn07505, EC 1.13.11.-)